RHEA:55288: tetradecan-1-ol + tetradecanoyl-CoA = tetradecyl tetradecanoate + CoA

Left side:
- tetradecan-1-ol: CHEBI:77417; formula C14H30O, charge 0; SMILES CCCCCCCCCCCCCCO
- tetradecanoyl-CoA [myristoyl-CoA(4−)]: CHEBI:57385; formula C35H58N7O17P3S, charge -4; SMILES CCCCCCCCCCCCCC(=O)SCCNC(=O)CCNC(=O)[C@H](O)C(C)(C)COP(=O)([O-])OP(=O)([O-])OC[C@H]1O[C@@H](n2cnc3c(N)ncnc32)[C@H](O)[C@@H]1OP(=O)([O-])[O-]
Right side:
- tetradecyl tetradecanoate: CHEBI:138721; formula C28H56O2, charge 0; SMILES CCCCCCCCCCCCCCOC(=O)CCCCCCCCCCCCC
- CoA [coenzyme A(4−)]: CHEBI:57287; formula C21H32N7O16P3S, charge -4; SMILES CC(C)(COP(=O)([O-])OP(=O)([O-])OC[C@H]1O[C@@H](n2cnc3c(N)ncnc32)[C@H](O)[C@@H]1OP(=O)([O-])[O-])[C@@H](O)C(=O)NCCC(=O)NCCS
Reaction SMILES (left to right): CCCCCCCCCCCCCCO.CCCCCCCCCCCCCC(=O)SCCNC(=O)CCNC(=O)[C@H](O)C(C)(C)COP(=O)([O-])OP(=O)([O-])OC[C@H]1O[C@@H](N2C=NC3=C2N=CN=C3N)[C@H](O)[C@@H]1OP(=O)([O-])[O-]>>CCCCCCCCCCCCCCOC(=O)CCCCCCCCCCCCC.CC(C)(COP(=O)([O-])OP(=O)([O-])OC[C@H]1O[C@@H](N2C=NC3=C2N=CN=C3N)[C@H](O)[C@@H]1OP(=O)([O-])[O-])[C@@H](O)C(=O)NCCC(=O)NCCS
Status: approved, chemically balanced.
Gene Ontology function: GO:0047196 long-chain-alcohol O-fatty-acyltransferase activity
Specific form of: a long chain fatty alcohol + a fatty acyl-CoA = a long-chain alcohol wax ester + CoA (RHEA:38443)

Enzymes curated in Swiss-Prot (2 proteins, 2 organisms):
- Mus musculus (Mouse): Awat2, Acyl-CoA wax alcohol acyltransferase 2 (Q6E1M8; physiological direction left-to-right; experimental; PMID:28096191)
- Homo sapiens (Human): AWAT2, Acyl-CoA wax alcohol acyltransferase 2 (Q6E213; physiological direction left-to-right; by similarity)

Literature: PMID:23730681, PMID:28096191
